TRPC1 (Homo sapiens): relations recorded in Comparative Toxicogenomics Database
This database curates links between chemicals and genes. Its gene-to-gene pairs are inferred by rule, often only because both genes are linked to the same chemical, so the cited papers may not show a direct effect.

TRPC1 catalyses a step that precedes the step catalysed by PTH [PMID 15891005, 24953315]; VDR [PMID 15883634, 16048257, 24953315].
TRPC1 changes the state of A2M [PMID 23896426, 24953315]; ABLIM1 [PMID 24953315, 28903495]; ACP1 [PMID 24953315, 28903495]; ADCYAP1R1 [PMID 24953315, 28903495]; ADD1 [PMID 24953315, 28903495]; ADGRB2 [PMID 24953315, 28903495]; ADGRL1 [PMID 24953315, 28903495]; AFF4 [PMID 24953315, 28903495]; AGPAT5 [PMID 24953315, 28903495]; AGT [PMID 23896426, 24953315]; AGTPBP1 [PMID 24953315, 28903495]; AKR1C1 [PMID 24953315, 28903495]; AKR1C2 [PMID 24953315, 28903495]; ALB [PMID 23896426, 24953315]; ALCAM [PMID 24953315, 28903495]; ALG2 [PMID 18997320, 24953315]; ALOX5 [PMID 7577949, 24953315]; ALPP [PMID 16815919, 24953315]; AMN1 [PMID 24953315, 28903495]; ANK2 [PMID 24953315, 28903495]; ANK3 [PMID 24953315, 28903495]; ANKRD12 [PMID 24953315, 28903495]; ANXA2 [PMID 1309948, 2457808, 2844759, 5961668, 6218823, 8107964 and 54 more]; ANXA5 [PMID 11578147, 16076491, 24953315]; AOC1 [PMID 12072962, 24953315].
TRPC1 changes the state of AP2A1 [PMID 24953315, 28903495]; AP2B1 [PMID 24953315, 28903495]; APBA2 [PMID 24953315, 28903495]; APCS [PMID 23896426, 24953315]; APLP2 [PMID 24953315, 28903495]; APOA1 [PMID 23896426, 24953315]; APOA2 [PMID 23896426, 24953315]; APP [PMID 24953315, 25673500, 28903495, 31843630]; ARHGAP1 [PMID 24953315, 28903495]; ARHGEF12 [PMID 24953315, 28903495]; ARL1 [PMID 24953315, 28903495]; ARL5A [PMID 24953315, 28903495]; ARMC8 [PMID 24953315, 28903495]; ATF2 [PMID 24953315, 28903495]; ATP2B4 [PMID 24953315, 28903495]; ATP5F1C [PMID 24953315, 28903495]; ATXN2 [PMID 24953315, 28903495]; AUTS2 [PMID 24953315, 28903495]; AZGP1 [PMID 23896426, 24953315]; B3GALNT1 [PMID 24953315, 28903495]; BAG6 [PMID 24953315, 28903495]; BBX [PMID 24953315, 28903495]; BCORL1 [PMID 24953315, 28903495]; BGLAP [PMID 24953315, 31756223]; BID [PMID 19284563, 24953315].
TRPC1 changes the state of BLOC1S6 [PMID 24953315, 28903495]; BTBD10 [PMID 24953315, 28903495]; BTBD8 [PMID 24953315, 28903495]; C3 [PMID 23896426, 24953315]; CABYR [PMID 24953315, 28903495]; CACHD1 [PMID 24953315, 28903495]; CADM3 [PMID 24953315, 28903495]; CADPS [PMID 24953315, 28903495]; CALM1 [PMID 1309948, 2457808, 2844759, 5961668, 6122609, 6218823 and 67 more]; CALML5 [PMID 23896426, 24953315]; CAMK2D [PMID 24953315, 28903495]; CAMK2G [PMID 24953315, 28903495]; CAMLG [PMID 24953315, 28903495]; CAPN1 [PMID 24953315, 31398423]; CASP14 [PMID 23896426, 24953315]; CASP3 [PMID 24953315, 29115570, 30738203, 33242459, 35300571, 37397918]; CASP9 [PMID 24953315, 29115570]; CASR [PMID 24953315]; CBLB [PMID 24953315, 28903495]; CCSER2 [PMID 24953315, 28903495]; CD200 [PMID 24953315, 28903495]; CDC16 [PMID 24953315, 28903495]; CDK5R1 [PMID 18242949, 24953315]; CEP57 [PMID 24953315, 28903495]; CHD3 [PMID 24953315, 28903495].
TRPC1 changes the state of CHID1 [PMID 24953315, 28903495]; CHL1 [PMID 24953315, 28903495]; CHMP3 [PMID 24953315, 28903495]; CHST11 [PMID 24953315, 28903495]; CLASP2 [PMID 24953315, 28903495]; CLIP2 [PMID 24953315, 28903495]; CLSTN1 [PMID 24953315, 28903495]; CLTA [PMID 24953315, 28903495]; CMC2 [PMID 24953315, 28903495]; COA8 [PMID 24953315, 28903495]; COX20 [PMID 24953315, 28903495]; CP [PMID 15703452, 17242517, 23896426, 24953315]; CRACD [PMID 24953315, 28903495]; CRELD1 [PMID 24953315, 28903495]; CSTA [PMID 23896426, 24953315]; CTNND1 [PMID 24953315, 28903495]; DAAM1 [PMID 24953315, 28903495]; DAPK1 [PMID 24953315, 28903495]; DCD [PMID 23896426, 24953315]; DENND5A [PMID 24953315, 28903495]; DERL1 [PMID 24953315, 28903495]; DGUOK [PMID 24953315, 28903495]; DMAC2 [PMID 24953315, 28903495]; DMD [PMID 1309948, 2457808, 2844759, 5961668, 6218823, 8107964 and 52 more]; DMTN [PMID 24953315, 28903495].
TRPC1 changes the state of DNAAF9 [PMID 24953315, 28903495]; DSG1 [PMID 23896426, 24953315]; DSP [PMID 23896426, 24953315]; DST [PMID 24953315, 28903495]; EBF3 [PMID 24953315, 28903495]; EEF1D [PMID 24953315, 28903495]; EGLN1 [PMID 24953315, 28903495]; EHBP1 [PMID 24953315, 28903495]; ELAVL2 [PMID 24953315, 28903495]; ELOC [PMID 24953315, 28903495]; EPB41 [PMID 24953315, 28903495]; EPB41L3 [PMID 24953315, 28903495]; EPS15L1 [PMID 24953315, 28903495]; EXOC7 [PMID 24953315, 28903495]; F2 [PMID 23896426, 24953315]; F8 [PMID 11513607, 24953315]; FABP5 [PMID 23896426, 24953315]; FAM131A [PMID 24953315, 28903495]; FAM171B [PMID 24953315, 28903495]; FCHSD2 [PMID 24953315, 28903495]; FER [PMID 24953315, 28903495]; FGFR1OP2 [PMID 24953315, 28903495]; FHL1 [PMID 24953315, 28903495]; FHOD3 [PMID 24953315, 28903495]; FLNA [PMID 24953315, 28903495].
TRPC1 changes the state of FLOT2 [PMID 24953315, 28903495]; FLVCR1 [PMID 24953315, 28903495]; FNBP1L [PMID 24953315, 28903495]; FNTA [PMID 24953315, 28903495]; G3BP2 [PMID 24953315, 28903495]; GABBR1 [PMID 15627515, 24953315]; GABBR2 [PMID 15627515, 24953315]; GAPDH [PMID 23896426, 24953315]; GAST [PMID 9277405, 24953315]; GC [PMID 23896426, 24953315]; GMFB [PMID 24953315, 28903495]; GNAS [PMID 24953315, 28903495]; GOLGA4 [PMID 24953315, 28903495]; GPM6B [PMID 24953315, 28903495]; GRIA1 [PMID 24953315, 28903495]; GSK3B [PMID 24953315, 28903495]; GSTA4 [PMID 24953315, 28903495]; HBB [PMID 23896426, 24953315]; HGSNAT [PMID 24953315, 28903495]; HIKESHI [PMID 24953315, 28903495]; HMGCS1 [PMID 24953315, 28903495]; HNRNPC [PMID 24953315, 28903495]; HNRNPD [PMID 24953315, 28903495]; HNRNPM [PMID 24953315, 28903495]; HNRNPR [PMID 24953315, 28903495].
TRPC1 changes the state of HP [PMID 23896426, 24953315]; HPX [PMID 23896426, 24953315]; HRAS [PMID 24953315, 28903495]; HRG [PMID 23896426, 24953315]; HRNR [PMID 23896426, 24953315]; HSPH1 [PMID 24953315, 28903495]; IARS1 [PMID 24953315, 28903495]; IDI1 [PMID 24953315, 28903495]; IGF2BP2 [PMID 24953315, 28903495]; IGH [PMID 23896426, 24953315]; IGHA1 [PMID 23896426, 24953315]; IGHG4 [PMID 23896426, 24953315]; IGHM [PMID 23896426, 24953315]; IGKV3-20 [PMID 23896426, 24953315]; IGKV3D-15 [PMID 23896426, 24953315]; IL1B [PMID 21320518, 24953315]; IL2 [PMID 21320518, 24953315]; INIP [PMID 24953315, 28903495]; INPP4A [PMID 24953315, 28903495]; ISCU [PMID 24953315, 28903495]; ITGB1BP2 [PMID 23184943, 24953315]; ITIH1 [PMID 16768462, 24953315]; ITIH2 [PMID 16768462, 24953315]; ITIH4 [PMID 23896426, 24953315]; JCHAIN [PMID 23896426, 24953315].
TRPC1 changes the state of JUP [PMID 23896426, 24953315]; KDM1A [PMID 24953315, 28903495]; KHDRBS3 [PMID 24953315, 28903495]; KIAA1191 [PMID 24953315, 28903495]; KIDINS220 [PMID 24953315, 28903495]; KIF21A [PMID 24953315, 28903495]; KIF2A [PMID 24953315, 28903495]; KIF5C [PMID 24953315, 28903495]; KMT2E [PMID 24953315, 28903495]; KMT5B [PMID 24953315, 28903495]; KNG1 [PMID 23896426, 24953315]; KRT1 [PMID 23896426, 24953315]; KRT10 [PMID 23896426, 24953315]; KRT14 [PMID 23896426, 24953315]; KRT15 [PMID 23896426, 24953315]; KRT16 [PMID 23896426, 24953315]; KRT17 [PMID 23896426, 24953315]; KRT2 [PMID 23896426, 24953315]; KRT5 [PMID 23896426, 24953315]; KRT6B [PMID 23896426, 24953315]; KRT6C [PMID 23896426, 24953315]; KRT9 [PMID 23896426, 24953315]; KYAT3 [PMID 24953315, 28903495]; LCORL [PMID 24953315, 28903495]; LHPP [PMID 24953315, 28903495].
TRPC1 changes the state of LIFR [PMID 24953315, 28903495]; LIMCH1 [PMID 24953315, 28903495]; LRRC27 [PMID 24953315, 28903495]; LRRFIP2 [PMID 24953315, 28903495]; LRRN3 [PMID 24953315, 28903495]; LSS [PMID 24953315, 28903495]; MACIR [PMID 24953315, 28903495]; MAGI1 [PMID 24953315, 28903495]; MAP4 [PMID 24953315, 28903495]; MAP4K4 [PMID 24953315, 28903495]; MARCHF7 [PMID 24953315, 28903495]; MARCO [PMID 18836211, 24953315]; MARK3 [PMID 24953315, 28903495]; MARK4 [PMID 24953315, 28903495]; MAST1 [PMID 24953315, 28903495]; MATR3 [PMID 24953315, 28903495]; MAZ [PMID 24953315, 28903495]; MECP2 [PMID 24953315, 28903495]; MED10 [PMID 24953315, 28903495]; MED31 [PMID 24953315, 28903495]; MEGF8 [PMID 24953315, 28903495]; METTL26 [PMID 24953315, 28903495]; METTL5 [PMID 24953315, 28903495]; MFF [PMID 24953315, 28903495]; MGP [PMID 18369157, 24953315].
TRPC1 changes the state of MIR9-1HG [PMID 24953315, 28903495]; MLH1 [PMID 24953315, 28903495]; MME [PMID 24953315, 25673500]; MMP2 [PMID 22314268, 24953315]; MMP24 [PMID 24953315, 28903495]; MMP9 [PMID 22314268, 24953315]; MOB4 [PMID 24953315, 28903495]; MRPS11 [PMID 24953315, 28903495]; MRPS18C [PMID 24953315, 28903495]; MSI1 [PMID 24953315, 28903495]; MSL1 [PMID 24953315, 28903495]; MTA1 [PMID 24953315, 28903495]; MTDH [PMID 24953315, 28903495]; MTIF3 [PMID 24953315, 28903495]; MXRA7 [PMID 24953315, 28903495]; MYL6 [PMID 1309948, 1930128, 2457808, 2844759, 5961668, 6218823 and 53 more]; NCDN [PMID 24953315, 28903495]; NCKAP1 [PMID 24953315, 28903495]; NCOA1 [PMID 24953315, 28903495]; NEDD4L [PMID 24953315, 28903495]; NENF [PMID 24953315, 28903495]; NEO1 [PMID 24953315, 28903495]; NEPRO [PMID 24953315, 28903495]; NLGN2 [PMID 24953315, 28903495]; NLGN3 [PMID 24953315, 28903495].
TRPC1 changes the state of NOVA1 [PMID 24953315, 28903495]; NPR2 [PMID 24953315, 28903495]; NRCAM [PMID 24953315, 28903495]; NREP [PMID 24953315, 28903495]; NRXN1 [PMID 24953315, 28903495]; NRXN2 [PMID 24953315, 28903495]; NRXN3 [PMID 24953315, 28903495]; NT5C2 [PMID 24953315, 28903495]; NTRK2 [PMID 24953315, 28903495]; OCLN [PMID 11054866, 24953315]; OCRL [PMID 24953315, 28903495]; OLA1 [PMID 24953315, 28903495]; ORC4 [PMID 24953315, 28903495]; ORM1 [PMID 23896426, 24953315]; ORM2 [PMID 23896426, 24953315]; OS9 [PMID 24953315, 28903495]; OSBPL9 [PMID 24953315, 28903495]; OXR1 [PMID 24953315, 28903495]; PAFAH1B1 [PMID 24953315, 28903495]; PAPOLA [PMID 24953315, 28903495]; PAQR3 [PMID 24953315, 28903495]; PARP1 [PMID 24953315, 29115570]; PCDH19 [PMID 18469813, 24953315]; PCM1 [PMID 24953315, 28903495]; PDCD4 [PMID 24953315, 28903495].
TRPC1 changes the state of PDE9A [PMID 24953315, 28903495]; PI4KB [PMID 24953315, 28903495]; PIGX [PMID 24953315, 28903495]; PIP [PMID 23896426, 24953315]; PITHD1 [PMID 24953315, 28903495]; PKIA [PMID 24953315, 28903495]; PLGRKT [PMID 24953315, 28903495]; PLXNB2 [PMID 24953315, 28903495]; PNISR [PMID 24953315, 28903495]; POLDIP3 [PMID 24953315, 28903495]; POSTN [PMID 24953315, 28903495]; PPP2R3C [PMID 24953315, 28903495]; PPP2R5C [PMID 24953315, 28903495]; PPP6C [PMID 24953315, 28903495]; PREPL [PMID 24953315, 28903495]; PRL [PMID 6197504, 24953315, 32004626]; PRLR [PMID 6197504, 24953315]; PRMT9 [PMID 24953315, 28903495]; PSMA5 [PMID 24953315, 28903495]; PSMB7 [PMID 24953315, 28903495]; PSMD13 [PMID 24953315, 28903495]; PTK2 [PMID 10640419, 11054866, 24953315, 28903495, 29803841, 30738203]; PTPMT1 [PMID 24953315, 28903495]; PTPRF [PMID 24953315, 28903495]; PTS [PMID 24953315, 28903495].
TRPC1 changes the state of PUF60 [PMID 24953315, 28903495]; PZP [PMID 23896426, 24953315]; R3HDM2 [PMID 24953315, 28903495]; RAB1A [PMID 24953315, 28903495]; RAB30 [PMID 24953315, 28903495]; RAB3GAP1 [PMID 24953315, 28903495]; RAD23B [PMID 24953315, 28903495]; RALGDS [PMID 24953315, 28903495]; RALGPS1 [PMID 24953315, 28903495]; RAN [PMID 24953315, 28903495]; RAP1B [PMID 24953315, 28903495]; RBM12 [PMID 24953315, 28903495]; RBM26 [PMID 24953315, 28903495]; RBM5 [PMID 24953315, 28903495]; RBM6 [PMID 24953315, 28903495]; RFX3 [PMID 24953315, 28903495]; RLIG1 [PMID 24953315, 28903495]; RNF146 [PMID 24953315, 28903495]; RNF38 [PMID 24953315, 28903495]; RNMT [PMID 24953315, 28903495]; RPRD2 [PMID 24953315, 28903495]; RPS6KA2 [PMID 24953315, 28903495]; RPS6KL1 [PMID 24953315, 28903495]; RSPRY1 [PMID 24953315, 28903495]; RTN4 [PMID 24953315, 28903495].
TRPC1 changes the state of RUFY1 [PMID 24953315, 28903495]; RUNX1T1 [PMID 24953315, 28903495]; RYR1 [PMID 15381065, 15628869, 24953315]; S100A13 [PMID 16766622, 24953315]; S100A2 [PMID 17239974, 24953315]; S100A8 [PMID 17050004, 24953315]; S100A9 [PMID 17050004, 23896426, 24953315]; SAP30BP [PMID 24953315, 28903495]; SAT2 [PMID 24953315, 28903495]; SBF1 [PMID 24953315, 28903495]; SCG3 [PMID 24953315, 28903495]; SDHC [PMID 24953315, 28903495]; SEC31A [PMID 24953315, 28903495]; SELENOP [PMID 23896426, 24953315]; SEMA6A [PMID 24953315, 28903495]; SERPINA1 [PMID 23896426, 24953315]; SERPINA3 [PMID 23896426, 24953315]; SERPINB3 [PMID 23896426, 24953315]; SEZ6L [PMID 24953315, 28903495]; SFXN1 [PMID 24953315, 28903495]; SH3KBP1 [PMID 24953315, 28903495]; SHC3 [PMID 24953315, 28903495]; SHKBP1 [PMID 24953315, 28903495]; SKA2 [PMID 24953315, 28903495]; SMIM7 [PMID 24953315, 28903495].
TRPC1 changes the state of SMPD4 [PMID 24953315, 28903495]; SMR3B [PMID 23896426, 24953315]; SNAP25 [PMID 1309948, 2457808, 2844759, 5961668, 6218823, 7641683 and 73 more]; SNRPA1 [PMID 24953315, 28903495]; SNW1 [PMID 24953315, 28903495]; SOD1 [PMID 24953315]; SPATS2L [PMID 24953315, 28903495]; SPTAN1 [PMID 24953315, 28903495]; SQSTM1 [PMID 24953315, 28903495]; SS18L1 [PMID 24953315, 28903495]; ST8SIA2 [PMID 24953315, 28903495]; STARD3NL [PMID 24953315, 28903495]; STAU2 [PMID 24953315, 28903495]; SUGT1 [PMID 23184943, 24953315]; SYNE2 [PMID 24953315, 28903495]; TAC1 [PMID 24953315, 28903495]; TACC2 [PMID 24953315, 28903495]; TAF2 [PMID 24953315, 28903495]; TAGLN3 [PMID 24953315, 28903495]; TBC1D7 [PMID 24953315, 28903495]; TCF12 [PMID 24953315, 28903495]; TCP1 [PMID 24953315, 28903495]; TERF1 [PMID 24953315, 28903495]; TF [PMID 15703452, 21792595, 23896426, 24953315]; TIA1 [PMID 24953315, 28903495].
TRPC1 changes the state of TJP1 [PMID 11054866, 24953315]; TM7SF3 [PMID 24953315, 28903495]; TM9SF3 [PMID 24953315, 28903495]; TMEM14A [PMID 24953315, 28903495]; TMEM263 [PMID 24953315, 28903495]; TMEM9B [PMID 24953315, 28903495]; TMOD2 [PMID 1309948, 2457808, 2844759, 5961668, 6218823, 8107964 and 52 more]; TNFAIP6 [PMID 16768462, 24953315]; TNK2 [PMID 24953315, 28903495]; TNNC1 [PMID 1309948, 2457808, 2844759, 5961668, 6218823, 8107964 and 52 more]; TPD52L2 [PMID 24953315, 28903495]; TRAK2 [PMID 24953315, 28903495]; TRAPPC12 [PMID 24953315, 28903495]; TRIM16 [PMID 24953315, 28903495]; TSC2 [PMID 24953315, 28903495]; TSG101 [PMID 24953315, 28903495]; TSPAN5 [PMID 24953315, 28903495]; TTL [PMID 24953315, 28903495]; U2AF1 [PMID 24953315, 28903495]; UBE2B [PMID 24953315, 28903495]; UBE2J2 [PMID 24953315, 28903495]; UBE2K [PMID 24953315, 28903495]; UBE2Q2 [PMID 24953315, 28903495]; UBE2R2 [PMID 24953315, 28903495]; UBE2V1 [PMID 24953315, 28903495].
TRPC1 changes the state of UBFD1 [PMID 24953315, 28903495]; UMOD [PMID 24953315, 35263610]; UPF3A [PMID 24953315, 28903495]; UQCRB [PMID 24953315, 28903495]; USP10 [PMID 24953315, 28903495]; USP12 [PMID 24953315, 28903495]; USP32 [PMID 24953315, 28903495]; VAV2 [PMID 24953315, 28903495]; VCAN [PMID 24953315, 28903495]; VEGFA [PMID 24953315, 28903495]; WIPI2 [PMID 24953315, 28903495]; WNK1 [PMID 24953315, 28903495]; WNT5A [PMID 24658506, 24953315]; WRAP73 [PMID 24953315, 28903495]; YBX1 [PMID 24953315, 28903495]; ZC3H7A [PMID 24953315, 28903495]; ZCCHC17 [PMID 24953315, 28903495]; ZFAND1 [PMID 24953315, 28903495]; ZFAND3 [PMID 24953315, 28903495]; ZFAND5 [PMID 24953315, 28903495]; ZFAND6 [PMID 24953315, 28903495]; ZFYVE27 [PMID 24953315, 28903495]; ZIM2 [PMID 24953315, 28903495]; ZMIZ1 [PMID 24953315, 28903495].
TRPC1 has its expression controlled by EDN1; HIF1A [PMID 30831131]; INS [PMID 28628672]; TGFB1 [PMID 30165855].
TRPC1 is affected by 17beta-estradiol [PMID 30165855]; 3-isobutyl-1-methyl-7H-xanthine [PMID 28628672]; 4,4'-sulfonyldiphenol [PMID 31601247]; N(alpha)-methyl-L-tryptophan [PMID 31054353]; Y-27632 [PMID 30831131]; all-trans-retinoic acid [PMID 33167477]; amiloride [PMID 19193631]; atrazine [PMID 22378314]; bisphenol F [PMID 28628672]; cyclosporin A [PMID 25562108, 27989131]; dexamethasone [PMID 28628672]; dicrotophos [PMID 28302478]; dioxygen [PMID 30831131, 32956540]; fasudil [PMID 30831131]; indometacin [PMID 28628672]; methyl methanesulfonate [PMID 23649840]; nickel atom [PMID 24768652, 25583101]; paracetamol [PMID 22230336, 26690555]; perfluorooctane-1-sulfonic acid [PMID 25812627]; perfluorooctanoic acid [PMID 25812627]; sildenafil citrate [PMID 18818482]; sunitinib [PMID 31533062]; valproic acid [PMID 23179753, 25979313, 28001369, 29154799].
TRPC1 is in a complex with PKD2.